Classical pathways of type I IFN induction and HCV mediating IFN resistance
The role of HCV proteins on treatment outcomes. Kattareeya Kumthip, et al. Virol J. 2015;12:217. PMC4678629, Fig. 2

Classical pathways of type I IFN induction and HCV mediating IFN resistance. HCV dsRNA is detected by the retinoic acid inducible gene I (RIG-I) and the toll-like receptor 3 (TLR3) and subsequently triggers the cascade of adaptor proteins, mitochondrial antiviral signaling protein (MAVS) and TIR-domain containing adapter-inducing interferon-β (TRIF), respectively. This leads to the activation of the type I IFN induction pathway. Binding of IFNs to their cellular receptors activates an intracellular signaling cascade via the Jak/STAT signaling pathway and leads to the up-regulation of a number of interferon-stimulated genes (ISGs) expression [–]

Possible Homo sapiens genes, matched automatically to the figure's text: TYK2, TLR3, MAVS, STAT1, STAT2, IRF3
